NR1I2 (Pregnane X Receptor, PXR)  activation leading to hepatic steatosis
Adverse outcome pathway 60, AOP-Wiki. Short name: PXR activation to steatosis

Events in order:
1. Molecular initiating event: Activation, PXR/SXR [molecular level]
2. Key event: Inhibition, FoxA2 [molecular level]
3. Key event: Up Regulation, SCD-1 [molecular level]
4. Key event: Up Regulation, CD36 [molecular level]
5. Key event: Down Regulation, CPT1A [molecular level]
6. Key event: Down Regulation, HMGCS2 [molecular level]
7. Key event: Increased, Fatty acid influx [cellular level]
8. Key event: Decrease, Fatty acid beta-oxidation [cellular level]
9. Key event: Decreased, Ketogenesis [cellular level]
10. Key event: Increased, Triglyceride formation [cellular level]
11. Key event: Accumulation, Fatty acid [organ level]
12. Adverse outcome: Increase, Liver steatosis [organ level]

Causal links:
- Activation, PXR/SXR leads to Inhibition, FoxA2 (adjacent, evidence high)
- Activation, PXR/SXR leads to Up Regulation, CD36 (adjacent, evidence low)
- Activation, PXR/SXR leads to Up Regulation, SCD-1 (adjacent, evidence low)
- Up Regulation, CD36 leads to Increased, Fatty acid influx (adjacent, evidence high)
- Inhibition, FoxA2 leads to Down Regulation, HMGCS2 (adjacent, evidence high)
- Inhibition, FoxA2 leads to Down Regulation, CPT1A (adjacent, evidence high)
- Up Regulation, SCD-1 leads to Increased, Triglyceride formation (adjacent, evidence high)
- Down Regulation, HMGCS2 leads to Decreased, Ketogenesis (adjacent, evidence high)
- Down Regulation, CPT1A leads to Decrease, Fatty acid beta-oxidation (adjacent, evidence high)
- Increased, Fatty acid influx leads to Increased, Triglyceride formation (adjacent, evidence high)
- Increased, Fatty acid influx leads to Accumulation, Fatty acid (adjacent, evidence high)
- Increased, Triglyceride formation leads to Increase, Liver steatosis (adjacent, evidence high)
- Decrease, Fatty acid beta-oxidation leads to Accumulation, Fatty acid (adjacent, evidence high)
- Accumulation, Fatty acid leads to Increase, Liver steatosis (adjacent, evidence high)
- Decreased, Ketogenesis leads to Accumulation, Fatty acid (non-adjacent, evidence moderate)

Regulatory relevance (Increase, Liver steatosis):
Steatosis is a regulatory endpoint and has been used as an endpoint in many US EPA assessments, including IRIS assessments.